HDDC3: innate immunity interactions
Curated in InnateDB. Organism: Homo sapiens.

APP interacts with HDDC3 (physical association). protein array, PMID 21832049